Reaction: (+)-N-Acetylmuramic acid (MNXM732757) [side 1] = (+)-N-Acetylmuramic acid (MNXM732757) [side 2]
Mass and charge balanced. Transport between compartments.
Compounds:
- (+)-N-Acetylmuramic acid (MNXM732757; chebi:181907), C11H19NO8, charge 0, SMILES CC(=O)NC1C(O)OC(CO)C(O)C1OC(C)C(=O)O

The same reaction in each source database:
- BiGG: N-Acetylmuramate [periplasm] = N-Acetylmuramate [extracellular]
- BiGG: N-Acetylmuramate [model boundary] = N-Acetylmuramate [extracellular]

Names: N-acetylmuramate transport via diffusion (extracellular to periplasm); N-Acetylmuramate exchange

Source identifiers: BiGG ACMUMtex, BiGG EX_acmum_e
MetaNetX MNXR152779
